L-arabinose degradation via L-ribulose in Staphylococcus aureus (strain Newman)

Class: Carbohydrate degradation

Sub-pathway: D-xylulose 5-phosphate from L-arabinose (bacterial route)
Step 2 of 3: Ribulokinase, gene araB (NWMN_0514), UniProt A6QEK4, EC 2.7.1.16
  D-ribulose + ATP = D-ribulose 5-phosphate + ADP + H(+) [RHEA:17601]
  L-ribulose + ATP = L-ribulose 5-phosphate + ADP + H(+) [RHEA:22072]
  Evidence for the pathway: by sequence model
